Caption: Comparative Pathophysiological Mechanisms of PCOS and Endometriosis. This figure illustrates the pathophysiological mechanisms of PCOS and endometriosis. PCOS is associated with alterations in gut microbiota, OS, and activation of inflammatory pathways, leading to metabolic disturbances and reproductive dysfunction. In contrast, endometriosis is linked to immune and metabolic dysregulation, characterized by increased IR, androgen excess, and impaired follicular development. The diagram highlights the interplay among inflammation, OS, immune activation, and metabolic disorders in both conditions and their collective impact on reproductive health
Paper: Mechanisms and clinical implications of oxidative stress-mediated endometrial receptivity impairment in polycystic ovary syndrome. Zijun Hou, et al. J Ovarian Res. 2026;19(NA). PMC13088673, F3
Pathway figure: Comparative Pathophysiological Mechanisms of PCOS and Endometriosis
